STAMBPL1: innate immunity interactions
Curated in InnateDB. Organism: Homo sapiens.

- SMAD2 interacts with STAMBPL1 (physical association). anti tag coimmunoprecipitation, epithelial cell, embryonic fibroblast cell line, PMID 14728725
- SMAD7 interacts with STAMBPL1 (physical association; SMAD7 dna). anti tag coimmunoprecipitation, epithelial cell, embryonic fibroblast cell line, PMID 14728725